monodansylcadaverine
Mus musculus, Comparative Toxicogenomics Database, MeSH C008542

Interactions in context:
- monodansylcadaverine inhibits the reaction [lipopolysaccharide, Escherichia coli O111 B4 results in increased secretion of CCL25 protein] (PMID 22341560)
- monodansylcadaverine inhibits the reaction [lipopolysaccharide, Escherichia coli O111 B4 results in increased secretion of CCL5 protein] (PMID 22341560)
- monodansylcadaverine inhibits the reaction [lipopolysaccharide, Escherichia coli O111 B4 results in increased secretion of CXCL12 protein] (PMID 22341560)
- monodansylcadaverine promotes the reaction [lipopolysaccharide, Escherichia coli O111 B4 results in increased secretion of IL12B protein] (PMID 22341560)
- monodansylcadaverine inhibits the reaction [lipopolysaccharide, Escherichia coli O111 B4 results in increased secretion of IL2 protein] (PMID 22341560)
- monodansylcadaverine inhibits the reaction [lipopolysaccharide, Escherichia coli O111 B4 results in increased secretion of IL3 protein] (PMID 22341560)
- monodansylcadaverine inhibits the reaction [lipopolysaccharide, Escherichia coli O111 B4 results in increased secretion of IL4 protein] (PMID 22341560)
- monodansylcadaverine inhibits the reaction [lipopolysaccharide, Escherichia coli O111 B4 results in increased secretion of IL6 protein] (PMID 22341560)
- monodansylcadaverine inhibits the reaction [lipopolysaccharide, Escherichia coli O111 B4 results in increased degradation of IRF3 protein] (PMID 22341560)
- monodansylcadaverine inhibits the reaction [lipopolysaccharide, Escherichia coli O111 B4 results in increased phosphorylation of MAPK1 protein] (PMID 22341560)
- monodansylcadaverine inhibits the reaction [lipopolysaccharide, Escherichia coli O111 B4 results in increased phosphorylation of MAPK3 protein] (PMID 22341560)
- monodansylcadaverine inhibits the reaction [lipopolysaccharide, Escherichia coli O111 B4 results in increased phosphorylation of MAPK8 protein] (PMID 22341560)
- monodansylcadaverine inhibits the reaction [lipopolysaccharide, Escherichia coli O111 B4 results in increased activity of NFKB1 protein] (PMID 22341560)
- monodansylcadaverine inhibits the reaction [lipopolysaccharide, Escherichia coli O111 B4 results in increased expression of TICAM2 mRNA] (PMID 22341560)
- monodansylcadaverine inhibits the reaction [lipopolysaccharide, Escherichia coli O111 B4 results in increased secretion of TIMP1 protein] (PMID 22341560)
- monodansylcadaverine inhibits the reaction [lipopolysaccharide, Escherichia coli O111 B4 results in increased secretion of TIMP4 protein] (PMID 22341560)
- monodansylcadaverine inhibits the reaction [lipopolysaccharide, Escherichia coli O111 B4 affects the localization of TLR4 protein] (PMID 22341560)
- monodansylcadaverine inhibits the reaction [lipopolysaccharide, Escherichia coli O111 B4 results in increased secretion of TNFRSF1A protein] (PMID 22341560)

Effects on cell and tissue processes:
- monodansylcadaverine inhibits the reaction [lipopolysaccharide, Escherichia coli O111 B4 results in increased endocytosis], in RAW 264.7 Cells (PMID 22341560)
- monodansylcadaverine inhibits the reaction [[lipopolysaccharide, Escherichia coli O111 B4 results in increased endocytosis] which results in increased receptor internalization], in RAW 264.7 Cells (PMID 22341560)
- monodansylcadaverine inhibits the reaction [[[lipopolysaccharide, Escherichia coli O111 B4 results in increased endocytosis] which results in increased receptor internalization] which affects the localization of TLR4 protein], in RAW 264.7 Cells (PMID 22341560)
- monodansylcadaverine inhibits the reaction [lipopolysaccharide, Escherichia coli O111 B4 results in increased receptor internalization], in RAW 264.7 Cells (PMID 22341560)
- monodansylcadaverine inhibits the reaction [[lipopolysaccharide, Escherichia coli O111 B4 results in increased receptor internalization] which affects the localization of TLR4 protein], in RAW 264.7 Cells (PMID 22341560)
